Caption: Metabolic pathways of methanotrophs type I, II and X. Methane (CH4) is oxidized to methanol (CH3OH) by action of soluble methane monooxygenase (sMMO) or particulate methane monooxygenase (pMMO). Methanol dehydrogenase (MDH) then converts methanol to formaldehyde (HCHO). Type I and X methanotrophs utilize the RuMP pathway (orange) to assimilate formaldehyde to biomass. Type II methanotrophs utilize the serine pathway (green) for formaldehyde assimilation. All types of methanotrophs also have formaldehyde dissimilation pathways (middle). Full arrows indicate a single process and dashed arrows indicate several reactions. Abbreviations: RuMP, ribulose monophosphate; H6P, hexulose-6-phosphate; F6P, fructose-6-phosphate; Ru5P, ribulose-5-phosphate; H4F, tetrahydrofolate; malyl-CoA, malyl co-enzyme A
Paper: Methane monooxygenases: central enzymes in methanotrophy with promising biotechnological applications. May L. K. Khider, et al. World J Microbiol Biotechnol. 2021;37(4):72. PMC7994243, F1
Pathway figure: Metabolic pathways of methanotrophs type I, II and X
